TMED5 (Homo sapiens): relations recorded in Comparative Toxicogenomics Database
This database curates links between chemicals and genes. Its gene-to-gene pairs are inferred by rule, often only because both genes are linked to the same chemical, so the cited papers may not show a direct effect.

TMED5 has its expression controlled by NOG [PMID 27188386].
TMED5 is affected by 17beta-hydroxy-5alpha-androstan-3-one [PMID 29581250]; 4-phenylbutyric acid [PMID 14583596]; acrylamide [PMID 32763439]; aristolochic acid A [PMID 33212167]; bisphenol A [PMID 21786754, 30903817]; bisphenol F [PMID 34186270]; chloropicrin [PMID 26352163, 28476498]; cisplatin [PMID 27392435]; clorgyline [PMID 19691856]; copper(II) sulfate [PMID 19549813]; cyclosporin A [PMID 20106945]; disodium selenite [PMID 18175754]; dorsomorphin [PMID 27188386]; entinostat [PMID 26272509, 27188386]; formaldehyde [PMID 23649840]; isotretinoin [PMID 20436886]; ivermectin [PMID 32959892]; methylmercury chloride [PMID 28001369]; panobinostat [PMID 26272509, 27188386]; paracetamol [PMID 29067470]; phenylmercury acetate [PMID 26272509, 27188386]; sodium arsenite [PMID 34032870]; titanium dioxide [PMID 24023007]; tunicamycin [PMID 22378314]; valproic acid [PMID 23179753, 24383497, 26272509, 27188386, 29154799].
TMED5 is affected by vorinostat [PMID 27188386]; xylitol [PMID 32275922].